Organism: Ruegeria sp. (strain TM1040) (Silicibacter sp.)

Sub-pathway: L-histidine from 5-phospho-alpha-D-ribose 1-diphosphate
Step 2 of 9: Phosphoribosyl-ATP pyrophosphatase, gene hisE (TM1040_2042), UniProt Q1GEZ2, EC 3.6.1.31
  1-(5-phospho-beta-D-ribosyl)-ATP + H2O = 1-(5-phospho-beta-D-ribosyl)-5'-AMP + diphosphate + H(+) [RHEA:22828]
  Location: Cytoplasm
  Evidence for the pathway: by sequence model
Step 3 of 9: Phosphoribosyl-AMP cyclohydrolase, gene hisI (TM1040_1394), UniProt Q1GGT9, EC 3.5.4.19
  1-(5-phospho-beta-D-ribosyl)-5'-AMP + H2O = 1-(5-phospho-beta-D-ribosyl)-5-[(5-phospho-beta-D-ribosylamino)methylideneamino]imidazole-4-carboxamide [RHEA:20049]
  Cofactors: Mg(2+), Zn(2+)
  Location: Cytoplasm
  Evidence for the pathway: by sequence model
Step 4 of 9: 1-(5-phosphoribosyl)-5-[(5-phosphoribosylamino)methylideneamino] imidazole-4-carboxamide isomerase 1, gene hisA1 (TM1040_1053), UniProt Q1GHT0, EC 5.3.1.16
  1-(5-phospho-beta-D-ribosyl)-5-[(5-phospho-beta-D-ribosylamino)methylideneamino]imidazole-4-carboxamide = 5-[(5-phospho-1-deoxy-D-ribulos-1-ylimino)methylamino]-1-(5-phospho-beta-D-ribosyl)imidazole-4-carboxamide [RHEA:15469]
  Location: Cytoplasm
  Evidence for the pathway: by sequence model
Step 4 of 9: 1-(5-phosphoribosyl)-5-[(5-phosphoribosylamino)methylideneamino] imidazole-4-carboxamide isomerase 2, gene hisA2 (TM1040_2039), UniProt Q1GEZ5, EC 5.3.1.16
  1-(5-phospho-beta-D-ribosyl)-5-[(5-phospho-beta-D-ribosylamino)methylideneamino]imidazole-4-carboxamide = 5-[(5-phospho-1-deoxy-D-ribulos-1-ylimino)methylamino]-1-(5-phospho-beta-D-ribosyl)imidazole-4-carboxamide [RHEA:15469]
  Location: Cytoplasm
  Evidence for the pathway: by sequence model
Step 5 of 9: Imidazole glycerol phosphate synthase subunit HisF, gene hisF (TM1040_2041), UniProt Q1GEZ3, EC 4.3.2.10
  5-[(5-phospho-1-deoxy-D-ribulos-1-ylimino)methylamino]-1-(5-phospho-beta-D-ribosyl)imidazole-4-carboxamide + L-glutamine = D-erythro-1-(imidazol-4-yl)glycerol 3-phosphate + 5-amino-1-(5-phospho-beta-D-ribosyl)imidazole-4-carboxamide + L-glutamate + H(+) [RHEA:24793]
  Location: Cytoplasm
  Evidence for the pathway: by sequence model
Step 6 of 9: Imidazoleglycerol-phosphate dehydratase, gene hisB (TM1040_2033), UniProt Q1GF01, EC 4.2.1.19
  D-erythro-1-(imidazol-4-yl)glycerol 3-phosphate = 3-(imidazol-4-yl)-2-oxopropyl phosphate + H2O [RHEA:11040]
  Location: Cytoplasm
  Evidence for the pathway: by sequence model
Step 7 of 9: Histidinol-phosphate aminotransferase, gene hisC (TM1040_2101), UniProt Q1GET3, EC 2.6.1.9
  L-histidinol phosphate + 2-oxoglutarate = 3-(imidazol-4-yl)-2-oxopropyl phosphate + L-glutamate [RHEA:23744]
  Cofactors: pyridoxal 5'-phosphate
  Evidence for the pathway: by sequence model

Pathway: L-histidine biosynthesis (amino-acid biosynthesis) in Ruegeria sp. (strain TM1040) (Silicibacter sp.).
